Compound: Methaphenilene
KEGG compound C11113

Properties:
Formula: C15H20N2S
Exact mass: 260.1347
Mol weight: 260.40

Cross-references:
CAS: 493-78-7
PubChem: 13295
ChEBI: 6819
J-GLOBAL: J6.072K
